Curated chemical-gene interactions, Comparative Toxicogenomics Database
Organism: Homo sapiens

The compound affects the expression of protein:
- APOB (PMID 2344503)

The compound results in increased expression of protein:
- REN (PMID 62162)

The compound results in decreased activity of protein:
- TPMT (PMID 8866635)

Effects on cell and tissue processes:
- the compound results in increased cell death, in Skin, Keratinocytes, Cell Line (PMID 12147042)
- the compound results in decreased regulation of blood pressure, in Cardiovascular System (PMID 28810)
- the compound results in decreased regulation of blood pressure, in Blood Vessels (PMID 15201559, 2344503, 369652)
- the compound results in increased renal sodium excretion, in Urine (PMID 369652)

Compound: Bendroflumethiazide (MeSH D001539)
